Curated chemical-gene interactions, Comparative Toxicogenomics Database
Organism: Rattus norvegicus

The compound results in increased expression of mRNA:
- Acta1, Nppa (PMID 10642269)
- Cyp11b2 (PMID 12591748)

The compound results in increased secretion of protein:
- Nppa, Nppb (PMID 10642269)

Interactions in context:
- the compound promotes the reaction [Phenylephrine results in increased expression of MYH7 mRNA] (PMID 10642269)
- the compound promotes the reaction [Phenylephrine results in increased expression of NPPA mRNA] (PMID 10642269)
- the compound promotes the reaction [Phenylephrine results in increased secretion of NPPA protein] (PMID 10642269)
- the compound promotes the reaction [Phenylephrine results in increased secretion of NPPB protein] (PMID 10642269)
- the compound binds to and results in decreased activity of NPR1 protein (PMID 12591748)

Effects on cell and tissue processes:
- the compound inhibits the reaction [NPPA protein results in increased apoptotic process], in Aorta, Endothelial Cells, Cells, Cultured (PMID 9888876)

Compound: HS 142-1 (MeSH C072551)
